Regulated entity: AGR2
Type: protein
Organism: Homo sapiens
Identifier: O95994
Protein name: Anterior gradient protein 2 homolog

Curated causal relations that act on it:
1. JUN (Transcription factor Jun) increases the expression of AGR2 by transcriptional regulation.
  Evidence (PMID 39914384; Homo sapiens, PANC-1 cell): Chromatin immunoprecipitation followed by quantitative PCR analysis revealed that c-JUN binds to the AGR2 promoter, and this binding is enhanced by IGF1 treatment (Fig 3M). c-JUN knockdown reduced basal AGR2 levels and completely inhibited IGF1-induced AGR2 expression (Fig 3K)